MNXR152088: UDPglucose:vitexin 2''-O-beta-D-glucosyltransferase

Reaction: UDP (MNXM1102128) + H(+) (MNXM1) + vitexin 2''-O-beta-D-glucoside (MNXM737092) = UDP-alpha-D-glucose (MNXM1364019) + vitexin (MNXM732941)
Mass and charge balanced.
Compounds:
- UDP (MNXM1102128; chebi:58223), C9H11N2O12P2, charge -3, SMILES O=C1C=CN([C@@H]2O[C@H](COP(=O)([O-])OP(=O)([O-])[O-])[C@@H](O)[C@H]2O)C(=O)N1
- H(+) (MNXM1; mnx:PROTON), H, charge 1, SMILES [H+]
- vitexin 2''-O-beta-D-glucoside (MNXM737092; chebi:57842), C27H29O15, charge -1, SMILES O=C1C=C(C2=CC=C(O)C=C2)OC2=C([C@@H]3O[C@H](CO)[C@@H](O)[C@H](O)[C@H]3O[C@@H]3O[C@H](CO)[C@@H](O)[C@H](O)[C@H]3O)C([O-])=CC(O)=C12
- UDP-alpha-D-glucose (MNXM1364019; chebi:58885), C15H22N2O17P2, charge -2, SMILES O=C1C=CN([C@@H]2O[C@H](COP(=O)([O-])OP(=O)([O-])O[C@H]3O[C@H](CO)[C@@H](O)[C@H](O)[C@H]3O)[C@@H](O)[C@H]2O)C(=O)N1
- vitexin (MNXM732941; chebi:57963), C21H19O10, charge -1, SMILES O=C1C=C(C2=CC=C(O)C=C2)OC2=C1C(O)=CC([O-])=C2[C@@H]1O[C@H](CO)[C@@H](O)[C@H](O)[C@H]1O
EC numbers: 2.4.1.105 (vitexin beta-glucosyltransferase)

The same reaction in each source database:
- KEGG R03565 (UDPglucose:vitexin 2''-O-beta-D-glucosyltransferase): UDP-glucose + Vitexin <=> Vitexin 2''-O-beta-D-glucoside + UDP
- MetaCyc VITEXIN-BETA-GLUCOSYLTRANSFERASE-RXN: UDP-alpha-D-glucose + vitexin => H+ + vitexin 2''-O-beta-D-glucoside + UDP
- Rhea 21956: vitexin + UDP-alpha-D-glucose = vitexin 2''-O-beta-D-glucoside + UDP + H(+)
- ModelSEED rxn02544 (UDPglucose:vitexin 2''-O-beta-D-glucosyltransferase; R03565; UDP-glucose:vitexin 2''-O-beta-D-glucosyltransferase; uridine diphosphoglucose-vitexin 2''-glucosyltransferase; vitexin beta-glucosyltransferase): UDP-glucose + Vitexin = UDP + Flavosativaside
- ModelSEED rxn27442 (UDP-glucose:vitexin 2''-O-beta-D-glucosyltransferase; VITEXIN-BETA-GLUCOSYLTRANSFERASE-RXN.c; uridine diphosphoglucose-vitexin 2''-glucosyltransferase; vitexin beta-glucosyltransferase): Vitexin + UDP-GLUCOSE = UDP + Flavosativaside
